VPS13 (SGD:S000003963)
Organism: Saccharomyces cerevisiae S288C
Type: Gene Ontology causal activity model

Annotated activities:
- VPS13 acts in ascospore-type prospore membrane formation [mutant phenotype: PMID 22442115, PMID 26605945]
- VPS13 acts in regulation of inclusion body assembly [direct assay: PMID 31433985]
- VPS13 acts causally upstream of or within multivesicular body assembly [genetic interaction: PMID 40047640]
- VPS13 acts in pexophagy [mutant phenotype: PMID 37151407]
- VPS13 acts in protein targeting to vacuole [mutant phenotype: PMID 8887651]
- VPS13 acts in late endosome to vacuole transport [mutant phenotype: PMID 9265642]
- VPS13 acts in protein retention in Golgi apparatus [mutant phenotype: PMID 9314526]
- VPS13 acts in mitochondrion organization [genetic interaction: PMID 26370498]
Other statements:
- VPS13 (located in mitochondrion) [high throughput direct assay: PMID 14576278]
- VPS13 (located in mitochondrion) [high throughput direct assay: PMID 16823961]
- VPS13 (located in nucleus-vacuole junction) [direct assay: PMID 26370498]
- VPS13 (located in prospore membrane) [direct assay: PMID 22442115]
- VPS13 (located in prospore membrane) [high throughput direct assay: PMID 24390141]
- VPS13 (located in vacuole-mitochondrion membrane contact site) [direct assay: PMID 26370498]